# MED92_15328 regulon

Organism: Oceanospirillum sp. MED92
Source: RegPrecise 3
Regulator type: Transcription factor
Size: 1 genes in 1 operons
Method: comparative genomics reconstruction; positions are relative to the first gene's start codon

Regulated operons:
Operon COG0348
  Site: ATCTGTACCCA-(13)-TTTTATCCCTG at -94 (score 9)
  COG0348 (MED92_15333): Polyferredoxin

Regulator family: GntR/MocR
Regulator locus tag: MED92_15328
Regulog: MED92_15328 - Oceanospirillales/Alteromonadales
